SORT1: innate immunity interactions
Curated in InnateDB. Organism: Homo sapiens.

ELAVL1 interacts with SORT1 (physical association; SORT1 rna). anti bait coimmunoprecipitation, epithelial cell, cervical cancer cell line, PMID 19322201